MNXR136311: isohexadecanoyl-lipoteichoic acid synthesis (n=24), linked, N-acetylglucosamine substituted

Reaction: 24 UDP (MNXM1102128) + Isohexadecanoyllipoteichoic acid (n=24), linked, N-acetyl-D-glucosamine (MNXM8765) = 24 UDP-N-acetyl-alpha-D-glucosamine (MNXM1104529) + Isohexadecanoyllipoteichoic acid (n=24), linked, unsubstituted (MNXM5793)
Not balanced or not checked.
EC numbers: 2.7.8.-

The same reaction in each source database:
- ModelSEED rxn10315 (isohexadecanoyl-lipoteichoic acid synthesis (n=24), linked, N-acetylglucosamine substituted): 24 UDP-N-acetylglucosamine + Isohexadecanoyllipoteichoic acid (n=24), linked, unsubstituted = 24 UDP + Isohexadecanoyllipoteichoic acid (n=24), linked, N-acetyl-D-glucosamine
